Organism: Shewanella oneidensis (strain ATCC 700550 / JCM 31522 / CIP 106686 / LMG 19005 / NCIMB 14063 / MR-1)

Sub-pathway: S-methyl-5-thio-alpha-D-ribose 1-phosphate from S-methyl-5'-thioadenosine (hydrolase route)
Step 1 of 2: 5'-methylthioadenosine/S-adenosylhomocysteine nucleosidase, gene mtnN (SO_1322), UniProt Q8EHA7, EC 3.2.2.9
  S-adenosyl-L-homocysteine + H2O = S-(5-deoxy-D-ribos-5-yl)-L-homocysteine + adenine [RHEA:17805]
  S-methyl-5'-thioadenosine + H2O = 5-(methylsulfanyl)-D-ribose + adenine [RHEA:13617]
  5'-deoxyadenosine + H2O => 5-deoxy-D-ribose + adenine [RHEA:29859]
  Evidence for the pathway: by sequence model

Sub-pathway: L-methionine from S-methyl-5-thio-alpha-D-ribose 1-phosphate
Step 3 of 6: Enolase-phosphatase E1, gene mtnC (SO_0084), UniProt Q8EKK8, EC 3.1.3.77
  5-methylsulfanyl-2,3-dioxopentyl phosphate + H2O = 1,2-dihydroxy-5-(methylsulfanyl)pent-1-en-3-one + phosphate [RHEA:21700]
  Cofactors: Mg(2+)
  Function: Bifunctional enzyme that catalyzes the enolization of 2,3-diketo-5-methylthiopentyl-1-phosphate (DK-MTP-1-P) into the intermediate 2-hydroxy-3-keto-5-methylthiopentenyl-1-phosphate (HK-MTPenyl-1-P), which is then dephosphorylated to form the acireductone 1,2-dihydroxy-3-keto-5-methylthiopentene (DHK-MTPene).
  Evidence for the pathway: by sequence model
Step 4 of 6: Enolase-phosphatase E1, gene mtnC (SO_0084), UniProt Q8EKK8, EC 3.1.3.77
  5-methylsulfanyl-2,3-dioxopentyl phosphate + H2O = 1,2-dihydroxy-5-(methylsulfanyl)pent-1-en-3-one + phosphate [RHEA:21700]
  Cofactors: Mg(2+)
  Function: Bifunctional enzyme that catalyzes the enolization of 2,3-diketo-5-methylthiopentyl-1-phosphate (DK-MTP-1-P) into the intermediate 2-hydroxy-3-keto-5-methylthiopentenyl-1-phosphate (HK-MTPenyl-1-P), which is then dephosphorylated to form the acireductone 1,2-dihydroxy-3-keto-5-methylthiopentene (DHK-MTPene).
  Evidence for the pathway: by sequence model

Pathway: L-methionine biosynthesis via salvage pathway (amino-acid biosynthesis) in Shewanella oneidensis (strain ATCC 700550 / JCM 31522 / CIP 106686 / LMG 19005 / NCIMB 14063 / MR-1).
